A biosynthetic gene cluster
Organism: Streptomyces curacoi (NCBI taxon 146536)
Biosynthetic class: NRPS, Type I
Locus: LMWJ01000028.1, positions 1237-18814
Annotation: completeness partial, quality questionable.

Genes, in cluster order
AQI70_32520 (KUM69037.1; 262 aa, - strand): hypothetical protein
AQI70_32525 (KUM69038.1; 117 aa, + strand): hypothetical protein
AQI70_32530 (KUM69039.1; 259 aa, - strand): hypothetical protein. predicted role: biosynthetic, additional; domain order Thioesterase
AQI70_32535 (KUM69040.1; 392 aa, - strand): hypothetical protein. predicted role: transport
AQI70_32540 (KUM69041.1; 74 aa, + strand): hypothetical protein
AQI70_32545 (KUM69042.1; 142 aa, + strand): hypothetical protein
AQI70_32550 (KUM69043.1; 223 aa, - strand): LuxR family transcriptional regulator. predicted role: regulatory
AQI70_32555 (KUM69047.1; 403 aa, - strand): histidine kinase. predicted role: regulatory
AQI70_32560 (KUM69048.1; 270 aa, + strand): ABC transporter ATP-binding protein. predicted role: transport
AQI70_32565 (KUM69044.1; 917 aa, + strand): ABC transporter permease
AQI70_32570 (KUM69045.1; 135 aa, + strand): hypothetical protein
AQI70_32575 (KUM69046.1; 426 aa, + strand): hypothetical protein. predicted role: biosynthetic, additional
AQI70_32580 (1513 aa, + strand). predicted role: biosynthetic; domain order AMP-binding - PCP - Condensation_LCL - AMP-binding

References: doi:10.1002/ajoc.201700433

This cluster makes curacomycin (MIBiG BGC0001561).

Compounds
curacomycin: C37H56ClN9O8, 789.3940 Da; SMILES CC[C@H](C)[C@@H]3NC(=O)[C@@H](CC(C)C)NC(=O)[C@@H](C(C)C)NC(=O)[C@H](Cc1c[nH]c2ccc(Cl)cc12)NC(=O)C(C(O)C(N)=O)NC(=O)[C@H](CCCN)NC3=O; bioactivity: antibacterial; structure evidence: NMR [doi:10.1002/ajoc.201700433]